Ortholog: GntR family transcriptional regulator, trigonelline degradation regulator
KEGG ortholog K23466
Symbol: tgnR

Functional classification:
- KEGG Orthology (KO) > Brite Hierarchies > Protein families: genetic information processing > Transcription factors
- Transcription factors > Prokaryotic type > Helix-turn-helix > GntR family

Cross-references:
- COG: COG1802

References:
- Perchat N et al. Elucidation of the trigonelline degradation pathway reveals previously undescribed enzymes and metabolites. Proc Natl Acad Sci U S A 115:E4358-E4367 (2018) PMID:29686076
